MNXR193076: reaction in the MetaNetX namespace

Reaction: CO2 (MNXM13) + aniline (MNXM741) + dimethylamine (MNXM796) = H(+) (MNXM1) + fenuron (MNXM53262) + H2O (WATER)
Mass and charge balanced.
EC numbers: 3.5.1.M21

The same reaction in each source database:
- MetaCyc RXN-21367: fenuron + H2O + H+ => dimethylamine + CO2 + aniline
